SEC23A (Sec23 homolog A (S. cerevisiae))
Signalling relations curated in SPIKE. Organism: Homo sapiens.

- Interacts with: APC (Y2H) [PMID 17145710]; SEC24B (Y2H) [PMID 17145710]; HLA-B (Y2H) [PMID 17145710]; SEC24C (Y2H) [PMID 17145710]; NDRG1 (Y2H) [PMID 17145710]